EC 3.4.24.76: flavastacin (BRENDA)
Reaction: Hydrolyses polypeptides on the amino-side of Asp in -Xaa-/-Asp-. Acts very slowly on -Xaa-/-Glu
Class: Hydrolases > Acting on peptide bonds (peptidases) > Metalloendopeptidases
Synonyms: More, P40, AspN

Protein:
- Elizabethkingia meningoseptica [Tarentino 1995]
- Q47899; Elizabethkingia meningoseptica [Pralow 2017]

Substrates and products:
- the enzyme works only on peptides smaller than 50 amino acids and has no specificity for the N-terminus of aspartic acid; Elizabethkingia meningoseptica [Pralow 2017]
- Bovine serum albumin + H2O -> ?; Elizabethkingia meningoseptica [Pralow 2017]
- dansyl-Leu-(biantennary oligosaccharide)Asn-Asp-Ser-Arg-Val + H2O -> dansyl-Leu-(biantennary oligosaccharide)Asn + Asp-Ser-Arg-Val; Elizabethkingia meningoseptica [Tarentino 1995]
- furylacryloyl-Leu-Ala-Asp-Ala-Ala-NH2 + H2O -> furylacryloyl-Leu-Ala + Asp-Ala-Ala-NH2; Elizabethkingia meningoseptica [Tarentino 1995]
- furylacryloyl-Leu-Ala-Asp-Ala-Ser-NH2 + H2O -> furylacryloyl-Leu-Ala + Asp-Ser-Ala-NH2; Elizabethkingia meningoseptica [Tarentino 1995]
- lactotransferrin + H2O -> ?; Elizabethkingia meningoseptica [Pralow 2017]
- N-glycosylated asparagine in glycoproteine + H2O -> ? (tryptic fragments. The enzyme shows unique cleavage specificity towards the C-terminus of N-glycosylated asparagine residues (N156)); Elizabethkingia meningoseptica [Pralow 2017]
- NGSDCPDK + H2O -> L-Asn + GSDCPDK; Elizabethkingia meningoseptica [Pralow 2017]
- PFLNWTGPPEPIEAAVAR + H2O -> PFLN + WTGPPEPIEAAVAR; Elizabethkingia meningoseptica [Pralow 2017]
- TAGWNIPMGLLFNQTGSCK + H2O -> TAGWNIPMGLLFN + QTGSCK; Elizabethkingia meningoseptica [Pralow 2017]
- TAGWNVPIGTLRPFLNWTGPPEPIEAAVAR + H2O -> TAGWNVPIGTLRPFLN + WTGPPEPIEAAVAR; Elizabethkingia meningoseptica [Pralow 2017]

Metals and ions:
- Zinc (zinc metalloendoprotease); Elizabethkingia meningoseptica [Tarentino 1995]

Specific activity:
- 0.4 µmol/min/mg; Elizabethkingia meningoseptica [Tarentino 1995]

Localisation:
- extracellular; Elizabethkingia meningoseptica [Tarentino 1995]

Post-translational modification:
- side-chain modification (O-linked heptasaccharide attached to Ser264 containing uronic acids and methylated sugars); Elizabethkingia meningoseptica [Tarentino 1995]

Molecular weight:
- 38840 Da (calculation from sequence of cDNA); Elizabethkingia meningoseptica [Tarentino 1995]
- 40090 Da (glycosylated enzyme, mass spectrometry); Elizabethkingia meningoseptica [Tarentino 1995]

Names used:
- peptidase family M12, member of the superfamily of the metzincins; Elizabethkingia meningoseptica [Tarentino 1995]
- AspN; Elizabethkingia meningoseptica [Pralow 2017]

References:
[Tarentino 1995] Tarentino, A.L.; Quinones, G.; Grimwood, B.G.; Hauer, C.R.; Plummer, T.H. Molecular cloning and sequence analysis of flavastacin: an O-glycosylated prokaryotic zinc metalloendopeptidase (1995), Arch. Biochem. Biophys., 319, 281-285.
[Pralow 2017] Pralow, A.; Hoffmann, M.; Nguyen-Khuong, T.; Rapp, E.; Reichl, U. Improvement of the glycoproteomic toolbox with the discovery of a unique C-terminal cleavage specificity of flavastacin for N-glycosylated asparagine (2017), Sci. Rep., 7, 11419 .